Inactivation of PPARγ leads to Activation, TGF-beta pathway
Key event relationship 2156, AOP-Wiki
Upstream event: Inactivation of PPARγ
Downstream event: Activation, TGF-beta pathway

Part of:
- Toll-like receptor 4 activation and peroxisome proliferator-activated receptor gamma inactivation leading to pulmonary fibrosis (AOP 347)